EC 5.2.1.8: peptidylprolyl isomerase (BRENDA) (part 5 of 14)

Metals and ions:
- Ca2+ (in vitro interaction with calmodulin is Ca2+-dependent); Arabidopsis thaliana [Kaur 2015]
- Mg2+ (at least 3fold stimulation); Saccharomyces cerevisiae, Oryctolagus cuniculus [Jordens 2005]
- Mg2+ (stimulation); Homo sapiens, Saccharomyces cerevisiae [Jordens 2005]

Activators (+):
- GM-CSF-induced activation of Erk1/2, which phosphorylated Thr167 of the pro-apoptotic Bcl-2-associated X protein, Bax, facilitates de novo interaction of Bax with the prolyl isomerase Pin1; Homo sapiens [Shen 2009]
- ATP (at least 3fold stimulation, excess of ATP over Mg2+ is inhibitory); Saccharomyces cerevisiae, Oryctolagus cuniculus [Jordens 2005]
- ATP (stimulation); Homo sapiens, Saccharomyces cerevisiae [Jordens 2005]
- equine chorionic gonadotropin (significant increase in expression of isoform Pin1 mRNA, application of human chorionic gonadotropin attenuates this increase. mRNA expression of E2F transcription factor, which controls the expression of Pin1, is decreased in the ovaries after treatment with equine chorionic gonadotropin. Protein level of Pin1 shows the same tendencies as the expression of RNA); Mus musculus [Shimizu 2006]

Inhibitors (-):
- Pin1 inhibitors may be used as a novel type of anticancer drug that acts by blocking cell cycle progression; Mus musculus [Uchida 2003]
- cyclosporin A is not inhibitory up to 0.005 mM; Plasmodium falciparum [Monaghan 2005]
- food polyphenols carrying a galloyl group show significant inhibition; Homo sapiens [Hidaka 2018]
- inhibition of Pin1 inhibits okadaic acid-induced aberrant perikaryal phosphorylation of NF, and inhibition of Pin1 inhibits the okadaic acid- or Fos-induced neuronal apoptosis; Homo sapiens, Rattus norvegicus [Rudrabhatla 2009]
- no inhibition by 3-[(2,5-dimethyl-1-benzofuran-3-yl)carbonyl]-4-hydroxybenzonitrile; Homo sapiens [Hediger 2012]
- no inhibition by FK506; Spinacia oleracea [Edvardsson 2003]
- no inhibition by cyclosporin A even at 0.005 mM; Caenorhabditis elegans, Onchocerca volvulus [Ma 2002]
- no inhibition by cyclosporine, even at 0.01 mM; Methanothermococcus thermolithotrophicus [Furutani 1998]
- no inhibition: chlorotosylamidophenylbutane, diisopropylphosphorofluoridate; Sus scrofa [Fischer 1984]
- not inhibitory: FK506; Haemonchus contortus, Ricinus communis [Valle 2005, Gottschalk 2008]
- the OBOC peptide library screening for and selection of selected inhibitors containing a consensus motif of D-pThr-L-piperidine-2-carboxylic acid-L-2-naphthylalanine using inactive enzyme mutant S16A/Y23A, interaction analysis by Isothermal titration calorimetry, overview. A second generation of cell permeable Pin1 inhibitors, that have have antiproliferative activity against the cancer cells, is designed by replacing the noncritical residues within the cyclic peptide ring with arginine residues. Effects of inhibitor peptides in vivo on cancer cells, e.g. HeLa cells, overview; Homo sapiens [Liu 2010]
- (1,2-dimethyl-1H-indol-3-yl)(5'-fluoro-2',4-dihydroxy-1,1'-biphenyl-3-yl)methanone; Homo sapiens [Hediger 2012]
- (1R)-1,3-diphenyl-1-propyl (2S)-1-(3,3-dimethyl-1,2-dioxopentyl)-2-piperidinecarboxylate; Homo sapiens [Holt 1993]
- (1R)-1,3-diphenylpropyl 1-(3,3-dimethyl-2-oxopentanoyl)piperidine-2-carboxylate; Homo sapiens [Halt 1994]
- (1R)-1-[3-(diethenylcarbamoyl)phenyl]-3-phenylpropyl 1-(3,3-dimethyl-2-oxopentanoyl)piperidine-2-carboxylate (inhibition of FKBP12 cis-trans peptidylprolyl isomerase activity, but no activity in splenocyte mitogenesis assay for immunosuppression); Homo sapiens [Yamashita 1994]
- (1R)-1-cyclohexyl-3-phenylpropyl 1-(3,3-dimethyl-2-oxopentanoyl)piperidine-2-carboxylate; Homo sapiens [Halt 1994]
- (1R)-1-naphthalen-2-yl-3-phenylpropyl 1-(3,3-dimethyl-2-oxopentanoyl)piperidine-2-carboxylate; Homo sapiens [Halt 1994]
- (1R)-1-phenyl-3-(3,4,5-trimethoxyphenyl)propyl 1-(3,3-dimethyl-2-oxopentanoyl)piperidine-2-carboxylate; Homo sapiens [Halt 1994]
- (1R)-3-(1,3-benzodioxol-5-yl)-1-phenylpropyl 1-(3,3-dimethyl-2-oxopentanoyl)piperidine-2-carboxylate; Homo sapiens [Halt 1994]
- (1R)-3-(3,4-dimethoxyphenyl)-1-phenylpropyl 1-(3,3-dimethyl-2-oxopentanoyl)piperidine-2-carboxylate; Homo sapiens [Halt 1994]
- (1R)-3-cyclohexyl-1-phenylpropyl 1-(3,3-dimethyl-2-oxopentanoyl)piperidine-2-carboxylate; Homo sapiens [Halt 1994]
- (1R)-3-cyclohexyl-1-phenylpropyl 1-[cyclohexyl(oxo)acetyl]piperidine-2-carboxylate; Homo sapiens [Halt 1994]
- (1R)-3-phenyl-1-[3-(phenylcarbonyl)phenyl]propyl 1-(3,3-dimethyl-2-oxopentanoyl)piperidine-2-carboxylate (inhibition of FKBP12 cis-trans peptidylprolyl isomerase activity, but no activity in splenocyte mitogenesis assay for immunosuppression); Homo sapiens [Yamashita 1994]
- (1R,5S)-1-(phenylsulfonyl)bicyclo[3.3.1]nonan-3-one; Homo sapiens [Wang 2006]
- (1R,5S)-1-(phenylthio)bicyclo[3.3.1]nonan-3-one; Homo sapiens [Wang 2006]
- (1S)-1,3-diphenylpropyl 1-(benzylsulfonyl)piperidine-2-carboxylate; Homo sapiens [Halt 1994]
- (1S)-1-cyclohexyl-3-phenylpropyl (2R)-1-(3,3-dimethyl-2-oxopentanoyl)piperidine-2-carboxylate; Homo sapiens [Holt 1993]
- (1S)-1-phenyl-3-(3,4,5-trimethoxyphenyl)propyl 1-(3,3-dimethylbutanoyl)piperidine-2-carboxylate; Homo sapiens [Halt 1994]
- (2,5-dimethyl-1-benzofuran-3-yl)(2-hydroxy-5-iodophenyl)methanone; Homo sapiens [Hediger 2012]
- (2,5-dimethyl-1-benzofuran-3-yl)(2-hydroxy-5-methylphenyl)methanone; Homo sapiens [Hediger 2012]
- (2,5-dimethyl-1-benzofuran-3-yl)(3',4,5'-trihydroxy-1,1'-biphenyl-3-yl)methanone; Homo sapiens [Hediger 2012]
- (2,5-dimethyl-1-benzofuran-3-yl)(5'-fluoro-2',4-dihydroxy-1,1'-biphenyl-3-yl)methanone; Homo sapiens [Hediger 2012]
- (2,5-dimethyl-1-benzofuran-3-yl)[2-hydroxy-5-(trifluoromethyl)phenyl]methanone; Homo sapiens [Hediger 2012]
- (2,5-dimethyl-1-benzofuran-3-yl)[4-hydroxy-4'-(trifluoromethoxy)-1,1'-biphenyl-3-yl]methanone; Homo sapiens [Hediger 2012]
- (2-butyl-1-benzothiophen-3-yl)(5'-fluoro-2',4-dihydroxy-1,1'-biphenyl-3-yl)methanone; Homo sapiens [Hediger 2012]
- (24aS)-17,17-dimethylhexadecahydropyrido[2,1-c][1,9,4]dioxazacyclohenicosine-1,14,18,19(3H,21)-tetrone; Homo sapiens [Holt 1993]
- (3S,26aR)-19,19-dimethyl-3-(2-phenylethyl)-12,13,14,15,18,19,24,25,26,26a-decahydro-3H,10H-4,8-(metheno)pyrido[2,1-c][1,9,17,4]trioxazacyclotricosine-1,16,20,21(11H,23H)-tetrone; Homo sapiens [Holt 1993]
- (5'-fluoro-2',4-dihydroxy-1,1'-biphenyl-3-yl)(2-methyl-1-benzofuran-3-yl)methanone; Homo sapiens [Hediger 2012]
- (5'-fluoro-2',4-dihydroxy-1,1'-biphenyl-3-yl)(2-methyl-1-benzothiophen-3-yl)methanone; Homo sapiens [Hediger 2012]
- (5'-fluoro-2',4-dihydroxybiphenyl-3-yl)(2-methyl-1-benzofuran-3-yl)methanethione; Homo sapiens [Hediger 2012]
- (5'-fluoro-2',4-dihydroxybiphenyl-3-yl)(2-methyl-1-benzothiophen-3-yl)methanethione; Homo sapiens [Hediger 2012]
- (5'-fluoro-2',4-dimethoxybiphenyl-3-yl)(2-methyl-1-benzofuran-3-yl)methanethione; Homo sapiens [Hediger 2012]
- (5-bromo-2-hydroxyphenyl)(2,5-dimethyl-1-benzofuran-3-yl)methanone; Homo sapiens [Hediger 2012]
- (6,8aR)-6-N,N-monophenylimino-8a-carboxyindolizidin-5-one methyl ester (dissociation constant: above 0.2 mM); Escherichia coli [Wang 2001]
- (6R,8a,R)-6-(2-methylnaphthyl)-N-tert-butoxycarbonyl-6-amino-8a-carboxyindolizidin-5-one methyl ester (dissociation constant: 0.017 mM); Escherichia coli [Wang 2001]
- (6R,8aR)-6-(2-methylnaphthyl)-N-acetyl-6-amino-8a-carboxyindolizidin-5-one methyl ester (dissociation constant: 0.0015 mM); Escherichia coli [Wang 2001]
- (6R,8aR)-6-(2-methylnaphthyl)-N-benzyloxycarbonyl-6-amino-8a-carboxyindolizidin-5-one methyl ester (dissociation constant: 0.047 mM); Escherichia coli [Wang 2001]
- (6R,8aR)-6-(2-methylnaphthyl)-N-tert-butoxycarbonyl-6-amino-8a-indolizidine methyl ester (dissociation constant: 0.077 mM); Escherichia coli [Wang 2001]
- (6R,8aR)-6-benzyl-6-N-tert-butoxycarbonylamino-8a-carboxyindolizidin-5-one methyl ester (dissociation constant: 0.14 mM); Escherichia coli [Wang 2001]
- (6R,8aR)-6-benzyl-N-benzyloxycarbonyl-6-amino-8a-carboxyindolizidin-5-one methyl ester (dissociation constant: 0.124 mM); Escherichia coli [Wang 2001]
- (6R,8aR)-6-N-tert-butoxycarbonylamino-8a-carboxyindolizidine methyl ester (dissociation constant: 0.2 mM); Escherichia coli [Wang 2001]
- (6S,8aR)-6-N-tert-butoxycarbonylamino-8a-carboxyindolizidine methyl ester (dissociation constant: above 0.2 mM); Escherichia coli [Wang 2001]
- (E)-2-(2-hydroxy-2-isobutylethy 1idene)-1-meth ylcyclopentane-(L)-tyrosylcarboxamide; Homo sapiens [Andres 1993]
- (E)-6-phenylhexyl 3-(3,4-dihydroxyphenyl)acrylate (20 micorM, 15% residual activity); Homo sapiens [Hidaka 2018]
- 1-(1H-imidazol-2-ylthio)bicyclo[3.3.1]nonan-3-one; Homo sapiens [Wang 2006]
- 1-(2-phenylethyl)-4-pyridin-3-ylbutyl (2R)-1-[difluoro(3,4,5-trimethoxyphenyl)acetyl]piperidine-2-carboxylate; Homo sapiens [Dubowchik 2001]
- 1-(3-hydroxyphenoxy)bicyclo[3.3.1]nonan-3-one; Homo sapiens [Babine 1995]
- 1-(phenylthio)bicyclo[3.3.1]nonan-3-one; Homo sapiens [Babine 1995]
- 1-(pyridin-3-ylthio)bicyclo[3.3.1]nonan-3-one; Homo sapiens [Wang 2006]
- 1-(pyridin-4-ylthio)bicyclo[3.3.1]nonan-3-one; Homo sapiens [Babine 1995]
- 1-[(1R,10S)-3,8-dioxa-14-azabicyclo[8.3.1]tetradec-14-yl]-3,3-dimethyl-1-oxopentan-2-one; Homo sapiens [Babine 1996]
- 1-benzyl-2-pyridin-3-ylethyl 1-[difluoro(3,4,5-trimethoxyphenyl)acetyl]-D-prolinate; Homo sapiens [Dubowchik 2001]
- 1-benzyl-3-phenylpropyl 1-(3,3-dimethyl-2-oxopentanoyl)piperidine-2-carboxylate; Homo sapiens [Halt 1994]
- 1-phenyl-3-pyridin-3-ylpropyl (2R)-1-[difluoro(3,4,5-trimethoxyphenyl)acetyl]piperidine-2-carboxylate; Homo sapiens [Dubowchik 2001]
- 15,15-dimethyltetradecahydropyrido[2,1-c][1,9,4]dioxazacyclononadecine-1,12,16,17(3H,19H)-tetrone; Homo sapiens [Luengo 1994]
- 2,7-dimethylbenzo[lmn][3,8]phenanthroline-1,3,6,8(2H,7H)-tetrone (IC50: 0.002 mM); Mus musculus [Uchida 2003]
- 2-(4-((2R)-2-[(1R,3R,5R)-3,5-dimethyl-2-oxocyclohexyl]-2-hydroxyethyl)-2,6-dioxopiperidin-1-yl)acetamide (competitive inhibition. Evaluation of cytotoxicity against cell lines L-929 fibroblasts and K-562 leukemic cells); Homo sapiens [Christner 1999]
- 2-[(1R,10S)-3,8-dioxa-14-azabicyclo[8.3.1]tetradec-14-yl]-2-oxo-1-(3,4,5-trimethoxyphenyl)ethanone; Homo sapiens [Babine 1996]
- 2-oxo-2-[(1R,10S)-5-phenoxy-3,8-dioxa-14-azabicyclo[8.3.1]tetradec-14-yl]-1-(3,4,5-trimethoxyphenyl)ethanone; Homo sapiens [Babine 1996]
- 3,5-dichloro-N-(3-[(2-naphthylacetyl)amino]phenyl)benzamide; Homo sapiens [Wu 2003]
- 3,5-dichloro-N-[3-([[(2,4-dibromophenyl)amino]carbonyl]amino)phenyl]benzamide; Homo sapiens [Wu 2003]
- 3,5-dichloro-N-[3-([[(3,5-dichlorophenyl)amino]carbonyl]amino)phenyl]benzamide; Homo sapiens [Wu 2003]
- 3,5-dichloro-N-[3-[(3,3-diphenylpropanoyl)amino]phenyl]benzamide; Homo sapiens [Wu 2003]
- 3,5-dichloro-N-[3-[([[4-(trifluoromethyl)phenyl]amino]carbonyl)amino]phenyl]benzamide; Homo sapiens [Wu 2003]
- 3-(3,4,5-trimethoxyphenyl)propyl (2R)-1-(3,3-dimethyl-2-oxopentanoyl)piperidine-2-carboxylate; Homo sapiens [Holt 1993]
- 3-(3,4,5-trimethoxyphenyl)propyl 1-(3,3-dimethyl-2-oxopentanoyl)piperidine-2-carboxylate; Homo sapiens [Halt 1994]
- 3-(3,4,5-trimethoxyphenyl)propyl 1-(benzylsulfonyl)piperidine-2-carboxylate; Homo sapiens [Halt 1994]
- 3-phenyl-1-(2-pyridin-3-ylethyl)propyl 1-[difluoro(3,4,5-trimethoxyphenyl)acetyl]-D-prolinate; Homo sapiens [Dubowchik 2001]
- 3-phenylpropyl 1-(2-hydroxy-3,3-dimethylpentanoyl)piperidine-2-carboxylate; Homo sapiens [Halt 1994]
- 4-[2-(3,5-dimethyl-2-oxocyclohexyl)-2-hydroxyethyl]-2,6-piperidinedione (competitive inhibition. Evaluation of cytotoxicity against cell lines L-929 fibroblasts and K-562 leukemic cells); Homo sapiens [Christner 1999]
- 4-[2-(3,5-dimethyl-2-oxocyclohexyl)-2-hydroxyethyl]-2,6-piperidinedione-1-(4-ethyl butanoate) (competitive inhibition. Evaluation of cytotoxicity against cell lines L-929 fibroblasts and K-562 leukemic cells); Homo sapiens [Christner 1999]
- 4-[2-(3,5-dimethyl-2-oxocyclohexyl)-2-hydroxyethyl]-2,6-piperidinedione-1-(ethyl ethanoate) (competitive inhibition. Evaluation of cytotoxicity against cell lines L-929 fibroblasts and K-562 leukemic cells. Compound is able to significantly speed nerve regeneration in a rat sciatic nerve neurotomy model); Homo sapiens [Christner 1999]
- 4-phenyl-1-(2-pyridin-3-ylethyl)butyl (2R)-1-[difluoro(3,4,5-trimethoxyphenyl)acetyl]piperidine-2-carboxylate; Homo sapiens [Dubowchik 2001]
- 4-phenyl-1-(3-pyridin-3-ylpropyl)butyl (2R)-1-[difluoro(3,4,5-trimethoxyphenyl)acetyl]piperidine-2-carboxylate; Homo sapiens [Dubowchik 2001]
- 5-hydroxy-1,4-naphthoquinone (i.e. juglone, 0.0057 mM, complete inactivation within 150 min, irreversible inhibition of the parvulin family of peptidyl-prolyl cis/trans isomerases, specific inhibition allows selective inactivation of these enzymes in presence of other peptidylprolyl isomerases, the inactivated parvulin contains two juglone molecules that are covalently bound to the side chains of Cys41 and Cys69, partial unfolding of the active site of the parvulins is thought to be the cause of the deterioration of peptidylprolyl isomerase activity); Homo sapiens, Saccharomyces cerevisiae [Hennig 1998]
- 5-hydroxy-1,4-naphthoquinone (i.e. juglone, 0.0057 mM, complete inhibition of wild-type and mutant C69A within 30 min, irreversible inhibition of the parvulin family of peptidyl-prolyl cis/trans isomerases, specific inhibition allows selective inactivation of these enzymes in presence of other peptidylprolyl isomerases, the inactivated parvulin contains two juglone molecules that are covalently bound to the side chains of Cys41 and Cys69, partial unfolding of the active site of the parvulins is thought to be the cause of the deterioration of peptidylprolyl isomerase activity); Escherichia coli [Hennig 1998]
- 5-methoxy-1',3'dihydro-3H-spiro[1-benzofuran-2,2'-indene]-3-one; Homo sapiens [Braun 2008]
- 5-methoxy-2',3'-dihydro-3H-spiro[1-benzofuran-2,1'-indene]-3-one; Homo sapiens [Braun 2008]
- 5-methoxy-3H-spiro[1-benzofuran-2,1'-cyclopent[3]en]-3-one; Homo sapiens [Braun 2008]
- [(1S,2R,3S,6R,7aR)-2-(benzylcarbamoyl)-6-methoxy-3-naphthalen-2-ylhexahydro-1H-pyrrolizin-1-yl]methyl dihydrogen phosphate; Homo sapiens [Siegrist 2007]
- [(1S,2R,3S,6S,7aR)-2-(benzylcarbamoyl)-6-fluoro-3-naphthalen-2-ylhexahydro-1H-pyrrolizin-1-yl]methyl dihydrogen phosphate; Homo sapiens [Siegrist 2007]
- [(1S,2R,3S,7aR)-2-(benzylcarbamoyl)-3-(pentafluorophenyl)hexahydro-1H-pyrrolizin-1-yl]methyl dihydrogen phosphate; Homo sapiens [Siegrist 2007]
- [(1S,2R,3S,7aR)-2-(benzylcarbamoyl)-3-naphthalen-2-ylhexahydro-1H-pyrrolizin-1-yl]methyl dihydrogen phosphate; Homo sapiens [Siegrist 2007]
- [(1S,2R,3S,7aR)-2-(benzylcarbamoyl)-3-phenylhexahydro-1H-pyrrolizin-1-yl]methyl dihydrogen phosphate; Homo sapiens [Siegrist 2007]
- [(1S,2R,3S,7aR)-2-[(1,3-benzodioxol-5-ylmethyl)carbamoyl]-3-naphthalen-2-ylhexahydro-1H-pyrrolizin-1-yl]methyl dihydrogen phosphate; Homo sapiens [Siegrist 2007]
- [3-[(5'-fluoro-2',4-dihydroxy-1,1'-biphenyl-3-yl)carbonyl]-2-methyl-1-benzofuran-5-yl]acetonitrile; Homo sapiens [Hediger 2012]
- Ac-Ala-GlyPSI(PO2Et-N)Pro-Phe-4-nitroanilide (transition-state analogue of peptidylprolyl isomerase activity of cyclophilin Cyp-18, Kd value 0.127 mM); Homo sapiens [Demange 2002]
- Ac-beta-(3-benzothienyl)Ala-Thr(PO3H2)-piperidine-2-carboxylic acid-beta-(2-naphthyl)Ala-Gln-NH2; Homo sapiens [Wildemann 2006]
- Ac-Lys(Nepsilon-biotinoyl)-Ala-Ala-(t-butyl)Phe-Thr(PO3H2)-(methyl)Ala-beta-(2-naphthyl)Ala-Gln-NH2; Homo sapiens [Wildemann 2006]
- Ac-Lys(Nepsilon-biotinoyl)-Ala-Ala-(t-butyl)Phe-Thr(PO3H2)-Yaa-Zaa-Gln-NH2; Homo sapiens [Wildemann 2006]
- Ac-Lys(Nepsilon-biotinoyl)-Ala-Ala-beta-(2-thienyl)Ala-Thr(PO3H2)-(methyl)Ala-beta-(2-naphthyl)Ala-Gln-NH2; Homo sapiens [Wildemann 2006]
- Ac-Lys(Nepsilon-biotinoyl)-Ala-Ala-beta-(3-benzothienyl)Ala-D-Thr(PO3H2)-piperidine-2-carboxylic acid-beta-(2-naphthyl)Ala-Gln-NH2; Homo sapiens [Wildemann 2006]
- Ac-Lys(Nepsilon-biotinoyl)-Ala-Ala-beta-(3-benzothienyl)Ala-Thr(PO3H2)-piperidine-2-carboxylic acid-beta-(2-naphthyl)Ala-Gln-NH2; Homo sapiens [Wildemann 2006]
- Ac-Lys(Nepsilon-biotinoyl)-Ala-Ala-beta-cyclohexylAla-Thr(PO3H2)-(methyl)Ala-beta-(2-naphthyl)Ala-Gln-NH2; Homo sapiens [Wildemann 2006]
- Ac-Lys(Nepsilon-biotinoyl)-Ala-Ala-Phe-D-Thr(PO3H2)-piperidine-2-carboxylic acid-beta-(2-naphthyl)Ala-Gln-NH2; Homo sapiens [Wildemann 2006]
- Ac-Phe-D-Thr(PO3H2)-piperidine-2-carboxylic acid-beta-(2-naphthyl)Ala-Gln-NH2; Homo sapiens [Wildemann 2006]
- Ac-Phe-Thr(PO3H2)-piperidine-2-carboxylic acid-beta-(2-naphthyl)Ala-Gln-NH2; Homo sapiens [Wildemann 2006]
- acetyl-Ala-Ala-D-Ser(PO3H2)-Pro-Leu-NH-4-nitroanilide (IC50: 0.001 mM); Homo sapiens [Zhang 2002]
- acetyl-Ala-Ala-D-Ser-Pro-Leu-NH-4-nitroanilide (IC50: 0.085 mM); Homo sapiens [Zhang 2002]
- acetyl-Ala-Pro-Phe-4-(trimethylammonium)anilide (IC50: 7 mM); Homo sapiens [Demange 2001]
- acetyl-Ala-Pro-Phe-4-nitroanilide (IC50: 0.77 mM); Homo sapiens [Demange 2001]
- Ala-Pro; Homo sapiens [Zhang 2002]
- Ala-Pro (IC50: 30 mM); Homo sapiens [Demange 2001]
- alpha-lactalbumin (unfolded); Mycoplasma genitalium [Scholz 1998]
- ATP (at least 3fold stimulation, excess of ATP over Mg2+ is inhibitory); Oryctolagus cuniculus, Saccharomyces cerevisiae [Jordens 2005]
- benzyl (2S)-1-[[(1S,2R,5R)-1-hydroxy-5-[(1R)-1-methoxy-3-methylbut-2-en-1-yl]-2-methylcyclohexyl](oxo)acetyl]piperidine-2-carboxylate; Homo sapiens [Tatlock 1995]
- benzyl (2S)-1-[[(1S,2R,5R)-1-hydroxy-5-[(1S)-1-methoxy-3-methylbutyl]-2-methylcyclohexyl](oxo)acetyl]piperidine-2-carboxylate; Homo sapiens [Tatlock 1995]
- benzyl (2S)-1-[[(1S,2R,5R)-1-hydroxy-5-[(1S)-1-methoxyethyl]-2-methylcyclohexyl](oxo)acetyl]piperidine-2-carboxylate; Homo sapiens [Tatlock 1995]
- Cu2+; Sus scrofa, Arabidopsis thaliana [Fischer 1985, Fischer 1984, Kaur 2015]
- cyclic CRYPEVEIC (the cyclic peptide is specific for the active site of the PPIase domain); Homo sapiens [Duncan 2011]
- cyclo(Arg-Arg-Arg-D-pThr-Pip-Nal-Arg-Arg-Gln); Homo sapiens [Liu 2010]
- cyclo(Arg-Arg-Arg-D-Thr-Pip-Nal-Arg-Arg-Gln); Homo sapiens [Liu 2010]
- cyclo(D-Ala-Gln-Glu-Mpa-Mal-Ile-Gln); Homo sapiens [Liu 2010]
- cyclo(D-Ala-Gly-D-pThr-Pip-Nal-Orn-Gln); Homo sapiens [Liu 2010]
- cyclo(D-Ala-Ile-D-pSer-Pro-Nal-Orn-Gln); Homo sapiens [Liu 2010]
- cyclo(D-Ala-Sar-D-pThr-Pip-Nal-Tyr-Gln); Homo sapiens [Liu 2010]
- cyclo(D-Ala-Sar-D-pThr-Pip-Nal-Tyr-Gln)-Lys-SH; Homo sapiens [Liu 2010]
- cyclo(D-Arg-D-Arg-D-pThr-Pip-Nal-Arg-D-Arg-D-Arg-D-Arg-Gln); Homo sapiens [Liu 2010]
- cyclo(D-Arg-D-Arg-D-pThr-Pip-Nal-Arg-Gln); Homo sapiens [Liu 2010]
- cyclo(D-Arg-D-Arg-D-Thr-Pip-Nal-Arg-D-Arg-D-Arg-D-Arg-Gln); Homo sapiens [Liu 2010]
- cyclo(D-Arg-D-Arg-D-Thr-Pip-Nal-Arg-Gln); Homo sapiens [Liu 2010]
- cycloheximide; Homo sapiens [Christner 1999]
- cyclolinopeptide A interaction with several synthetic analogues cyclolinopeptide A; Bos taurus [Gallo 1998]
- cyclosporin A; Sus scrofa, Neurospora crassa, Homo sapiens, Saccharomyces cerevisiae, Gallus gallus, Legionella pneumophila, Escherichia coli, Plasmodium falciparum, Rattus norvegicus, Spinacia oleracea, Bos taurus, Vicia faba, Brassica napus, Solanum lycopersicum, Zea mays, Haemonchus contortus, Schistosoma mansoni, Haemaphysalis longicornis, Arabidopsis thaliana [Takahashi 1989, Tropschug 1988, Fischer 1989b, Levy 1991, Hasumi 1993, Zeng 1998, Zydowsky 1992a, Schmidt 1996, Holzman 1991, Compton 1992, Hirtzlin 1995, Connern 1992, Edvardsson 2003, Gallo 1998, Luan 1994, Gassser 1990, Ou 2001, Valle 2005, Gourlay 2007, Xu 2008, Boldbaatar 2008, Ingelsson 2009, Chen 2015, Kaur 2015]
- cyclosporin A (IC50: 16 nM); Caenorhabditis elegans [Dornan 1999]
- cyclosporin A (IC50: 50 nM); Caenorhabditis elegans [Picken 2002]
- cyclosporin A (almost complete inhibition); Ricinus communis [Gottschalk 2008]
- cyclosporin A (and analogs); Homo sapiens, Plasmodium falciparum [Bergsma 1991, Berriman 1998]
- cyclosporin A (and cyclosporin derivative with modifications in the D-Ser side chain. Inhibition leads to failure of polymerization of the extracellular multi-domain protein hensin, plus the loss of the apical cytoskeleton, apical microvilli, and the columnar epithelial shape of clone C cells); Oryctolagus cuniculus [Peng 2008]
- cyclosporin A (forms an inhibitory complex with cyclophilin. CyPA is a major intracellular target of cyclosporines); Homo sapiens [Liu 2009]
- cyclosporin A (inhibits cytosolic and microsomal enzyme form); Zea mays [Sheldon 1996]
- cyclosporin A (inhibits the activity largely localized to the mitochondrial matrix); Pisum sativum [Breiman 1992]

References:
[Fischer 1985] Fischer, G.; Bang, H. The refolding of urea-denatured ribonuclease A is catalyzed by peptidyl-prolyl cis-trans isomerase (1985), Biochim. Biophys. Acta, 828, 39-42.
[Takahashi 1989] Takahashi, N.; Hayano, T.; Suzuki, M. Peptidyl-prolyl cis-trans isomerase is the cyclosporin A-binding protein cyclophilin (1989), Nature, 337, 473-475.
[Fischer 1984] Fischer, G.; Bang, H.; Mech, C. Nachweis einer Enzymkatalyse fur die cis-trans-Isomerisierung der Peptidbindung in prolinhaltigen Peptiden (1984), Biomed. Biochim. Acta, 43, 1101-1111.
[Tropschug 1988] Tropschug, M.; Nicholson, D.W.; Hartl, F.U.; Köhler, H.; Pfanner, N.; Wachter, E.; Neupert, W. Cyclosporin A-binding protein (cyclophilin) of Neurospora crassa. One gene codes for both the cytosolic and mitochondrial forms (1988), J. Biol. Chem., 263, 14433-14440.
[Fischer 1989b] Fischer, G.; Wittmann-Liebold, B.; Lang, K.; Kiefhaber, T.; Schmid, F.X. Cyclophilin and peptidyl-prolyl cis-trans isomerase and probably identical proteins (1989), Nature, 337, 476-478.
[Levy 1991] Levy, M.A.; Brandt, M.; Livi, G.P.; Bergsma, D.J. Purification and characterization of human T-cell cyclophilin expressed in Escherichia coli (1991), Transplant. Proc., 23, 319-322.
[Hasumi 1993] Hasumi, H.; Nishikawa, T. Purification and properties of multiple molecular forms of yeast peptidyl prolyl cis-trans isomerase (1993), Biochim. Biophys. Acta, 1161, 161-167.
[Zeng 1998] Zeng, B.; MacDonald, J.R.; Bann, J.G.; Beck, K.; Gambee, J.E.; Boswell, B.A. Chicken FK506-binding protein, FKBP65, a member of the FKBP family of peptidylprolyl cis-trans isomerases, is only partially inhibited by FK506 (1998), Biochem. J., 330, 109-114.
[Zydowsky 1992a] Zydowsky, L.D.; Ho, S.I.; Baker, C.H.; McIntyre, K.; Walsh, C.T. Overexpression, purification, and characterization of yeast cyclophilins A and B (1992), Protein Sci., 1, 961-969.
[Furutani 1998] Furutani, M.; Iida, T.; Yamano, S.; Kamino, K.; Maruyama, T. Biochemical and genetic characterization of an FK506-sensitive peptidyl prolyl cis-trans isomerase from a thermophilic archaeon, Methanococcus thermolithotrophicus (1998), J. Bacteriol., 180, 388-394.
[Schmidt 1996] Schmidt, B.; Tradler, T.; Rahfeld, J.U.; Ludwig, B.; Jain, B.; Mann, K.; Rucknagel, K.P.; Janowski, B.; Schierhorn, A.; Kullertz, G.; Hacker, J.M.; Fischer, G. A cyclophilin-like peptidyl-prolyl cis/trans isomerase from Legionella pneumophila - characterization, molecular cloning and overexpression (1996), Mol. Microbiol., 21, 1147-1160.
[Holzman 1991] Holzman, T.F.; Egan, D.A.; Edalji, R.; Simmer, R.L.; Helfrich, R.; Taylor, A.; Burres, N.S. Preliminary characterization of a cloned neutral isoelectric form of the human peptidyl prolyl isomerase cyclophilin (1991), J. Biol. Chem., 266, 2474-2479.
[Bergsma 1991] Bergsma, D.J.; Eder, C.; Gross, M.; Kersten, H.; Sylvester, D.; Appelbaum, E.; Cusimano, D.; Livi, G.P.; McLaughlin, M.M.; Kasyan, K.; Porter, T.G.; Silverman, C.; Dunnington, D.; Hand, A.; Prichett, W.P.; Bossard, M.J.; Brandt, M.; Levy, M.A. The cyclophilin multigene family of peptidyl-prolyl isomerases. Characterization of three separate human isoforms (1991), J. Biol. Chem., 266, 23204-23214.
[Compton 1992] Compton, L.A.; Davis, J.M.; MacDonald, J.R.; Bächinger, H.P. Structural and functional characterization of Escherichia coli peptidyl-prolyl cis-trans isomerases (1992), Eur. J. Biochem., 206, 927-934.
[Hirtzlin 1995] Hirtzlin, J.; Färber, P.M.; Franklin, R.M.; Bell, A. Molecular and biochemical characterization of a Plasmodium falciparum cyclophilin containing a cleavable signal sequence (1995), Eur. J. Biochem., 232, 765-772.
[Sheldon 1996] Sheldon, P.S.; Venis, M.A. Purification and characterization of cytosolic and microsomal cyclophilins from maize (Zea mays) (1996), Biochem. J., 315, 965-969.
[Connern 1992] Connern, C.P.; Halestrap., A.P. Purification and N-terminal sequencing of peptidyl-prolyl cis-trans-isomerase from rat liver mitochondrial matrix reveals the existence of a distinct mitochondrial cyclophilin (1992), Biochem. J., 284, 381-385.
[Berriman 1998] Berriman, M.; Fairlamb, A.H. Detailed characterization of a cyclophilic from the human malaria parasite Plasmodium falciparum (1998), Biochem. J., 334, 437-445.
[Hennig 1998] Hennig, L.; Christner, C.; Kipping, M.; Schelbert, B.; Rucknagel, K.P.; Grabley, S.; Kullertz, G.; Fischer, G. Selective inactivation of parvulin-like peptidyl-prolyl cis/trans isomerases by juglone (1998), Biochemistry, 37, 5953-5960.
[Zhang 2002] Zhang, Y.; Fuessel, S.; Reimer, U.; Schutkowski, M.; Fischer, G. Substrate-based design of reversible Pin1 inhibitors (2002), Biochemistry, 41, 11868-11877.
[Uchida 2003] Uchida, T.; Takamiya, M.; Takahashi, M.; Miyashita, H.; Ikeda, H.; Terada, T.; Matsuo, Y.; Shirouzu, M.; Yokoyama, S.; Fujimori, F.; Hunter, T. Pin1 and Par14 peptidyl prolyl isomerase inhibitors block cell proliferation (2003), Chem. Biol., 10, 15-24.
[Demange 2001] Demange, L.; Moutiez, M.; Vaudry, K.; Dugave, C. Interaction of human cyclophilin hCyp-18 with short peptides suggests the existence of two functionally independent subsites (2001), FEBS Lett., 505, 191-195.
[Edvardsson 2003] Edvardsson, A.; Eshaghi, S.; Vener, A.V.; Andersson, B. The major peptidyl-prolyl isomerase activity in thylakoid lumen of plant chloroplasts belongs to a novel cyclophilin TLP20 (2003), FEBS Lett., 542, 137-141.
[Gallo 1998] Gallo, P.; Rossi, F.; Saviano, M.; Pedone, C.; Colonna, G.; Ragone, R. Specific interaction between bovine cyclophilin A and synthetic analogs of cyclolinopeptide A (1998), J. Biochem., 124, 880-885.
[Breiman 1992] Breiman, A.; Fawcett, T.W.; Ghirardi, M.L.; Mattoo, A.K. Plant organelles contain distinct peptidylprolyl cis,trans-isomerases (1992), J. Biol. Chem., 267, 21293-21296.
[Dornan 1999] Dornan, J.; Page, A.P.; Taylor, P.; Wu, S.Y.; Winter, A.D.; Husi, H.; Walkinshaw, M.D. Biochemical and structural characterization of a divergent loop cyclophilin from Caenorhabditis elegans (1999), J. Biol. Chem., 274, 34877-34883.
[Ma 2002] Ma, D.; Nelson, L.S.; LeCoz, K.; Poole, C.; Carlow, C.K.S. A novel cyclophilin from parasitic and free-living nematodes with a unique substrate- and drug-binding domain (2002), J. Biol. Chem., 277, 14925-14932.
[Wang 2001] Wang, H.C.; Kim, K.; Bakhtiar, R.; Germanas, J.P. Structure-activity studies of ground- and transition-State analogue inhibitors of cyclophilin (2001), J. Med. Chem., 44, 2593-2600.
[Scholz 1998] Scholz, C.; Mucke, M.; Rape, M.; Pecht, A.; Pahl, A.; Bang, H.; Schmid, F.X. Recognition of protein substrates by the prolyl isomerase trigger factor is independent of proline residues (1998), J. Mol. Biol., 277, 723-732.
[Picken 2002] Picken, N.C.; Eschenlauer, S.; Taylor, P.; Page, A.P.; Walkinshaw, M.D. Structural and biological characterisation of the gut-associated cyclophilin B isoforms from Caenorhabditis elegans (2002), J. Mol. Biol., 322, 15-25.
[Luan 1994] Luan, S.; lane, W.S.; Schreiber, S.L. pCyP B: A chloroplast-localized, heat shock-responsive cyclophilin from fava bean (1994), Plant Cell, 6, 885-892.
[Gassser 1990] Gassser, C.S.; Gunning, D.A.; Budelier, K.A.; Brown, S.M. Structure and expression of cytosolic cyclophilin/peptidyl-prolyl cis-trans isomerase of higher plants and production of active tomato cyclophilin in Escherichia coli (1990), Proc. Natl. Acad. Sci. USA, 87, 9519-9523.
[Ou 2001] Ou, W.B.; Luo, W.; Park, Y.D.; Zhou, H.M. Chaperone-like activity of peptidyl-prolyl cis-trans isomerase during creatine kinase refolding (2001), Protein Sci., 10, 2346-2353.
[Jordens 2005] Jordens, J.; Janssens, V.; Longin, S.; Stevens, I.; Martens, E.; Bultynck, G.; Engelborghs, Y.; Lescrinier, E.; Waelkens, E.; Goris, J.; Van Hoof, C. The PP2A phosphatase activator (PTPA) is a novel peptidyl-prolyl cis/trans isomerase (2005), J. Biol. Chem., 281, 6349-6357.
[Monaghan 2005] Monaghan, P.; Bell, A. A Plasmodium falciparum FK506-binding protein (FKBP) with peptidyl-prolyl cis-trans isomerase and chaperone activities (2005), Mol. Biochem. Parasitol., 139, 185-195.
[Valle 2005] Valle, C.; Troiani, A.R.; Lazzaretti, P.; Bouvier, J.; Cioli, D.; Klinkert, M.Q. Molecular and biochemical characterization of a protein cyclophilin from the nematode Haemonchus contortus(P) (2005), Parasitol. Res., 96, 199-205.
[Halt 1994] Halt, D.A.; Konialian-Beck, A.L.; Oh, H.J.; Yen, H.K.; Rozamus, L.W.; Krog, A.J.; Erhard, K.F.; Ortiz, E.; Levy, M.A.; Brandt, M.; Bossard, M.; Luengo, J.I. Structure-activity studies of synthetic FKBP ligands as peptidyl-prolyl isomerase inhibitors (1994), Bioorg. Med. Chem. Lett., 4, 315-322.
[Luengo 1994] Luengo, J.I.; Konialian-Beck, A.; Levy, M.A.; Brandt, M.; Eggleston, D.S.; Holt, D.A. Synthesis and structure-activity relationship of macrocyclic FKBP ligands (1994), Bioorg. Med. Chem. Lett., 4, 321-324.
[Yamashita 1994] Yamashita, D.S.; Oh, H.J.; Yen, H.K.; Bossard, M.J.; Brandt, M.; Levy, M.A.; Newman-Tarr,T.; Badger,A.; Luengo J.I.; Halt, D.A. Design, synthesis and evaluation of dual domain FKBP ligands (1994), Bioorg. Med. Chem. Lett., 4, 325-328.
[Babine 1995] Babine, R.E.; Bleckman, T.M.; Kissinger, C.R.; Showalter, R.; Pelletier, L.A.; Lewis, C.; Tucker, K.; Moomaw, E.; Parge H.E.; Villafranca, J.E. Design, synthesis and X-ray crystallographic studies of novel FKBP-12 ligands (1995), Bioorg. Med. Chem. Lett., 5, 1719-1724.
[Tatlock 1995] Tatlock, J.H.; Kalish, V.j.; Parge, H.E.; Knighton, D.R.; Showalter, R.E.; Lewis, C.T.; French, J.V.; Villafranca, J.E. High-affinity FKBP-12 ligands derived from (R)-(-)-carvone. Synthesis and evaluation of FK506 pyranose ring replacements (1995), Bioorg. Med. Chem. Lett., 5, 2489-2492.
[Babine 1996] Babine, R.E.; Bleckman, T.M.; Littlefield, E.S.; Parge, H.E.; Pelletier, L.A.K.; Lewis, C.T.; French, J.V.; Imbacuan, M.; Katoh, S.; Tatlock, J.H.; Showalter, R.E.; Villafranca, J.E. Design, synthesis and X-ray crystallographic studies of [7.3.1] and [8.3.1] macrocyclic FKBP-12 ligands (1996), Bioorg. Med. Chem. Lett., 6, 385-390.
[Wang 2006] Wang, X.J.; Etzkorn, F.A. Peptidyl-prolyl isomerase inhibitors (2006), Biopolymers, 84, 125-146.
[Siegrist 2007] Siegrist, R.; Zurcher, M.; Baumgartner, C.; Seiler, P.; Diederich, F.; Daum, S.; Fischer, G.; Klein, C.; Dangl, M.; Schwaiger, M. A novel synthesis of highly substituted perhydropyrrolizines, perhydroindolizines, and pyrrolidines: inhibition of the peptidyl-prolyl cis/trans isomerase (PPIase) Pin1 (2007), Helv. Chim. Acta, 90, 217-259.
[Holt 1993] Holt, D.A.; Luengo, J.I.; Yamashita, D.S.; Oh, H.J.; Konialian, A.L.; Yen, H.K.; Rozamus, L.W.; Brandt, M.; Bossard, M.J.; Levy, m.A.; Eggleston, D.S.; g Liang, J.; Schultz, L.W.; Stout, t.J.; Clardyt, J. Design, synthesis and kinetic evaluation of high-affinity FKBP ligands and the X-ray Crystal structures of their complexes with FKBP12 (1993), J. Am. Chem. Soc., 115, 9925-9938.
[Gourlay 2007] Gourlay, L.J.; Angelucci, F.; Baiocco, P.; Boumis, G.; Brunori, M.; Bellelli, A.; Miele, A.E. The three-dimensional structure of two redox states of cyclophilin A from Schistosoma mansoni. Evidence for redox regulation of peptidyl-prolyl cis-trans isomerase activity (2007), J. Biol. Chem., 282, 24851-24857.
[Christner 1999] Christner, C.; Wyrwa, R.; Marsch, S.; Kullertz, G.; Thiericke, R.; Grabley, S.; Schumann, D.; Fischer, G. Synthesis and cytotoxic evaluation of cycloheximide derivatives as potential inhibitors of FKBP12 with neurogenerative properties (1999), J. Med. Chem., 42, 3615-3622.
[Demange 2002] Demange, L.; Moutiez, M.; Dugave, C. Synthesis and evaluation of Glypsi(PO2R-N)Pro-containing pseudopeptides as novel inhibitors of the human cyclophilin hCyp-18 (2002), J. Med. Chem., 45, 3928-3933.
[Wu 2003] Wu, Y-Q.; Belyakov, S.; choi, c.; Limburg, D.; thomas, b.E.; Vaal, m.; Wei, L.; Wilkinson, D.E.; Holmes, A.; Fuller, M.; McCormick, J.; Conolly, M.; Moeller, T.; Steiner, J.; Hamilton, G.S. Synthesis and biological evaluation of non-peptidic cyclophilin ligands (2003), J. Med. Chem., 46, 1112-1115.
[Wildemann 2006] Wildemann, D.; Erdmann, F.; Alvarez, B.H.; Stoller, G.; Zhou, X.Z.; Fanghaenel, J.; Schutkowski, M.; Lu, K.P.; Fischer, G. Nanomolar inhibitors of the peptidyl prolyl cis/trans isomerase Pin1 from combinatorial peptide libraries (2006), J. Med. Chem., 49, 2147-2150.
[Shimizu 2006] Shimizu, T.; Akiyama, H.; Abe, Y.; Sasada, H.; Sato, E.; Miyamoto, A.; Uchida, T. Expression of Pin1, a peptidyl-prolyl isomerase, in the ovaries of eCG/hCG-treated immature female mice (2006), J. Reprod. Dev., 52, 287-291.
[Andres 1993] Andres, C.J.; Macdonald, T.L. Conformationally defined analogs of prolylamides. trans-Prolyl peptidomimetics (1993), J. Org. Chem., 58, 6609-6613.
[Dubowchik 2001] Dubowchik, G.M.; Vrudhula, V.M.; Dasgupta, B.; Ditta, J.; Chen, T.; Sheriff, S.; Sipman, K.; Witmer, M.; Tredup, J.; Vyas, d.M.; Verdoorn, T.A.; Bollini, S.; Vinitsky, A. 2-aryl-2,2-difluoroacetamide FKBP12 ligands: synthesis and X-ray structural studies (2001), Org. Lett., 3, 3987-3990.
[Xu 2008] Xu, L.R.; Yan, X.; Luo, M.; Guan, Y.X.; Yao, S.J. Preparation, characterization and refolding in vitro of a recombinant human cyclophilin A mutant: effect of a single Pro/Ser substitution on cyclophilin A structure and properties (2008), Biotechnol. Prog., 24, 302-310.
[Peng 2008] Peng, H.; Vijayakumar, S.; Schiene-Fischer, C.; Li, H.; Purkerson, J.M.; Malesevic, M.; Liebscher, J.; Al-Awqati, Q.; Schwartz, G.J. Secreted cyclophilin A, a peptidyl prolyl cis/trans isomerase, mediates matrix assembly of hensin, a protein implicated in epithelial differentiation (2008), J. Biol. Chem., 284, 6465-6475.
[Braun 2008] Braun, M.; Hessamian-Alinejad, A.; de Lacroix, B.F.; Alvarez, B.H.; Fischer, G. Novel spiroannulated 3-benzofuranones. Synthesis and inhibition of the human peptidyl prolyl cis/trans isomerase Pin1 (2008), Molecules, 13, 995-1003.
[Gottschalk 2008] Gottschalk, M.; Dolgener, E.; Xoconostle-Cazares, B.; Lucas, W.J.; Komor, E.; Schobert, C. Ricinus communis cyclophilin: functional characterisation of a sieve tube protein involved in protein folding (2008), Planta, 228, 687-700.
[Boldbaatar 2008] Boldbaatar, D.; Kilonzo, R.M.; Battur, B.; Umemiya, R.; Liao, M.; Tanaka, T.; Xuan, X.; Fujisaki, K. Identification of two forms of cyclophilin from the hard tick Haemaphysalis longicornis (2008), Process Biochem., 43, 615-625.
[Liu 2010] Liu, T.; Liu, Y.; Kao, H.Y.; Pei, D. Membrane permeable cyclic peptidyl inhibitors against human peptidylprolyl isomerase Pin1 (2010), J. Med. Chem., 53, 2494-2501.
[Rudrabhatla 2009] Rudrabhatla, P.; Albers, W.; Pant, H.C. Peptidyl-prolyl isomerase 1 regulates protein phosphatase 2A-mediated topographic phosphorylation of neurofilament proteins (2009), J. Neurosci., 29, 14869-14880.
[Liu 2009] Liu, Z.; Yang, F.; Robotham, J.M.; Tang, H. Critical role of cyclophilin A and its prolyl-peptidyl isomerase activity in the structure and function of the hepatitis C virus replication complex (2009), J. Virol., 83, 6554-6565.
[Shen 2009] Shen, Z.J.; Esnault, S.; Schinzel, A.; Borner, C.; Malter, J.S. The peptidyl-prolyl isomerase Pin1 facilitates cytokine-induced survival of eosinophils by suppressing Bax activation (2009), Nat. Immunol., 10, 257-265.
[Ingelsson 2009] Ingelsson, B.; Shapiguzov, A.; Kieselbach, T.; Vener, A.V. Peptidyl-prolyl isomerase activity in chloroplast thylakoid lumen is a dispensable function of immunophilins in Arabidopsis thaliana (2009), Plant Cell Physiol., 50, 1801-1814.
[Duncan 2011] Duncan, K.E.; Dempsey, B.R.; Killip, L.E.; Adams, J.; Bailey, M.L.; Lajoie, G.A.; Litchfield, D.W.; Brandl, C.J.; Shaw, G.S.; Shilton, B.H. Discovery and characterization of a nonphosphorylated cyclic peptide inhibitor of the peptidylprolyl isomerase, Pin1 (2011), J. Med. Chem., 54, 3854-3865.
[Hediger 2012] Hediger, T.; Frank, W.; Schumann, M.; Fischer, G.; Braun, M. Aryl hetaryl ketones and thioketones as efficient inhibitors of peptidyl-prolyl cis-trans isomerases (2012), Chem. Biodivers., 9, 2618-2634.
[Hidaka 2018] Hidaka, M.; Kosaka, K.; Tsushima, S.; Uchida, C.; Takahashi, K.; Takahashi, N.; Tsubuki, M.; Hara, Y.; Uchida, T. Food polyphenols targeting peptidyl prolyl cis/trans isomerase Pin1 (2018), Biochem. Biophys. Res. Commun., 499, 681-687 .
[Chen 2015] Chen, J.; Chen, S.; Wang, J.; Zhang, M.; Gong, Z.; Wei, Y.; Li, L.; Zhang, Y.; Zhao, X.; Jiang, S.; Yu, L. Cyclophilin J is a novel peptidyl-prolyl isomerase and target for repressing the growth of hepatocellular carcinoma (2015), PLoS ONE, 10, e0127668 .
[Kaur 2015] Kaur, G.; Singh, S.; Singh, H.; Chawla, M.; Dutta, T.; Kaur, H.; Bender, K.; Snedden, W.A.; Kapoor, S.; Pareek, A.; Singh, P. Characterization of peptidyl-prolyl cis-trans isomerase- and calmodulin-binding activity of a cytosolic Arabidopsis thaliana cyclophilin AtCyp19-3 (2015), PLoS ONE, 10, e0136692 .